MNXR187480: reaction in the MetaNetX namespace

Reaction: 2 Peptides-holder = an insulin-like growth factor-binding protein 4 + H2O
Not balanced or not checked.
Compounds:
- Peptides-holder (MNXM1091371; seedM:cpd36163), C2H3NO2*2, charge 0, SMILES [*][NH2+][C@@H]([*])C(=O)[O-]
- an insulin-like growth factor-binding protein 4 (MNXM18623; metacycM:IGFBP4)
- H2O (WATER; mnx:WATER), H2O, charge 0, SMILES [H]O[H]

The same reaction in each source database:
- ModelSEED rxn47504: H2O + IGFBP4 = 2 Peptides-holder
